Ggt1 (MGI:MGI:95706)
Organism: Mus musculus
Type: Gene Ontology causal activity model

Annotated activities:
- Ggt1 acts causally upstream of or within glutathione metabolic process [author statement supported by traceable reference: PMID 8566783]
- Ggt1 acts causally upstream of or within spermatogenesis [mutant phenotype: PMID 9139708]
Other statements:
- Ggt1 (located in plasma membrane) [author statement supported by traceable reference: PMID 8566783]
- Ggt1 (located in vesicle) [direct assay: PMID 23863468]